Ortholog: gluconate 2-dehydrogenase gamma chain
KEGG ortholog K06152
EC: 1.1.99.3

Reactions catalysed
D-Gluconic acid + FAD <=> 2-Keto-D-gluconic acid + FADH2 (R01741)

Pathways
Pentose phosphate pathway (map00030)
Metabolic pathways (map01100)
Microbial metabolism in diverse environments (map01120)

Functional classification
Enzymes > 1. Oxidoreductases > 1.1  Acting on the CH-OH group of donors > 1.1.99  With unknown physiological acceptors > 1.1.99.3  gluconate 2-dehydrogenase (acceptor)

Genes in model organisms
Pseudomonas aeruginosa PAO1: PA2264

References
Yum DY et al. Cloning and expression of a gene cluster encoding three subunits of membrane-bound gluconate dehydrogenase from Erwinia cypripedii ATCC 29267 in  Escherichia coli. J Bacteriol 179:6566-72 (1997) PMID:9352901
